Mannan-binding lectin serine protease 2 (MASP2, UniProt O00187)

Organism: Homo sapiens
EC: 3.4.21.104

Regulation:
Mannan-binding lectin serine protease 2 activates (+) MBL2,MASP1,MASP2 complex

Function:
Serum protease that plays an important role in the activation of the complement system via mannose-binding lectin. After activation by auto-catalytic cleavage it cleaves C2 and C4, leading to their activation and to the formation of C3 convertase.